Cellular mechanosignaling in pulmonary arterial hypertension
Cellular mechanosignaling in pulmonary arterial hypertension. Ariel Wang, et al. Biophys Rev. 2021 Oct;13(5):747-756. PMC8555029, F4

Intracellular and intercellular signaling pathways in pulmonary arterial cells regulated by fluid shear stress, stretch, hypoxia and extracellular matrix (ECM) stiffening. PAECs respond to fluid shear stress via vascular endothelial growth factor (VEGF) signaling and bone morphogenic protein (BMP) signaling, to ECM stiffness via VEGF signaling and miR-7, and to hypoxia via platelet-derived growth factor (PDGF) signaling. PASMCs respond to paracrine signals released by the PAEC and ECM stiffness via transforming growth factor beta 1 (TGF-β1), soluble guanylate cyclase (sGC), and endothelin (ET) signaling while responding to hypoxia via dysregulated BMP signaling and increased Notch signaling and transient receptor potential (TRP) channel calcium influx. PAAFs respond to ECM stiffness via TRP influx of calcium, TGF-β1 signaling, and activation of the Hippo pathway via YAP/TAZ transcription factors, to stretch via YAP/TAZ and PDGF signaling, and to hypoxia via reactive oxygen species (ROS) signaling. The four physical stimuli (black) lead to intercellular reactions (gray dashed arrows) and intracellular reactions (solid arrows matching cell color), resulting in phenotypic outputs (white). Illustration created with Biorender.com

Possible Homo sapiens genes, matched automatically to the figure's text: TRPV4, SRSF1, TRPV3, NOTCH3
Possible Mus musculus genes, matched automatically to the figure's text: Trpv4, Srsf1, Trpv3, Notch3
